Uncharacterized protein YggE (yggE, b2922, UniProt P0ADS6)

Organism: Escherichia coli K-12 MG1655
General function: cellular response to reactive oxygen species

Gene Ontology:
Function: cellular response to DNA damage stimulus; cellular response to heat; cellular response to reactive oxygen species; integral component of external side of plasma membrane